Curated chemical-gene interactions, Comparative Toxicogenomics Database
Organism: Rattus norvegicus

The compound binds to protein:
- Oprk1 (PMID 2162496)

Interactions in context:
- Cadmium inhibits the reaction [the compound binds to OPRK1 protein] (PMID 2162496)
- Copper inhibits the reaction [the compound binds to OPRK1 protein] (PMID 2162496)
- Mercury inhibits the reaction [the compound binds to OPRK1 protein] (PMID 2162496)

Effects on cell and tissue processes:
- the compound results in increased positive regulation of urine volume, in Urine (PMID 2558758)

Compound: Ethylketocyclazocine (MeSH D016314)
